MNXR194351: reaction in the MetaNetX namespace

Reaction: NADH (MNXM10) + 4-(trifluoromethyl)benzaldehyde (MNXM1119389) + H(+) (MNXM1) = 4-(trifluoromethyl)benzyl alcohol (MNXM1119390) + NAD(+) (MNXM8)
Mass and charge balanced.

The same reaction in each source database:
- Rhea 65052: 4-(trifluoromethyl)benzyl alcohol + NAD(+) = 4-(trifluoromethyl)benzaldehyde + NADH + H(+)
